Automatic matches of the figure's words to Homo sapiens gene names (unchecked): REG3A, TRPM5, IL25

Caption: In the digestive system, bitter stimulation of TAS2Rs expressed in intestinal enteroendocrine cells triggers intracellular Ca²⁺ release, leading to the secretion of ACh or CCK. Acetylcholine activates the sensory neurons of the trigeminal nerve that contain nociceptors, inducing neurogenic inflammation, which acts as a protective mechanism against pathogens. Bitter receptor agonists (DB) stimulate TAS2Rs expressed in Paneth cells of the jejunal crypts in obese individuals, leading to the release of antimicrobial peptides (such as α-defensin 5 and REG3A) to combat pathogens. Parasites activate TAS2Rs expressed in tuft cells of the small intestine, triggering an IL-25-driven positive feedback loop through downstream TAS2R signaling pathways. This results in the amplification of ILC2 and tuft and goblet cell proliferation driven by IL-13
Paper: Innate immune functions of bitter taste receptors across physiological systems. Xinyao Huang, et al. J Transl Med. 2026;24(NA). PMC12983526, F3
Pathway figure: In the digestive system, bitter stimulation of TAS2Rs expressed in intestinal enteroendocrine cells triggers intracellular Ca²⁺ release, leading to the secretion of ACh or CCK
